Organism: Arabidopsis thaliana
Source: PlantGSEA

Genes (13):
AP2, HSD3, Hsp89.1, MIR172a, MIR172b, MIR172c, MIR172e, RAP2.7, SMZ, SNZ, SWEET2, TOE2, TOE3

Gene list: BREAKFIELD_PREDICTED_ATH-MIR172B
Predicted targets of ath-miR172b according to Breakfield et al., Genome Research 2011.
Collection: other
